GLI3 is processed to GLI3R by the proteasome

Organism: Homo sapiens
Source: Reactome R-HSA-5610785

Parent pathway: Hedgehog 'off' state

In the absence of Hh signaling, the majority of full-length GLI3 is partially processed by the proteasome to a shorter form that serves as the principal repressor of Hh target genes (Wang et al, 2000). Processing depends on phosphorylation at 6 sites by PKA, which primes the protein for subsequent phosphorylation at adjacent sites by CK1 and GSK3. The hyperphosphorylated protein is then a direct target for betaTrCP-dependent ubiquitination and proteasome-dependent processing (Wang and Li, 2006; Tempe et al, 2006; Wen et al, 2010; Schrader et al, 2011; Pan and Wang, 2007).
Evidence (PubMed): 16371461, 16705181, 10693759, 17283082, 21921029, 20154143

Steps in order:

Step 1: PKA phosphorylates GLI3
Phosphorylation of GLI3 by PKA on up to six sites in the C-terminal region primes the protein for subsequent phosphorylation by CK1 and GSK3 and is required for the ubiquitin-mediated processing by the proteasome to yield the truncated repressor form (Tempe et al, 2006; Pan et al, 2006; Pan and Wang, 2007; Wang and Li, 2006). Processing of GLI3 is regulated in part by movement through the primary cilia, and disruption of intraflagellar transport abrogates processing (Wen et al, 2010)
Reaction: GLI3:SUFU [ciliary base] + 6 ATP [cytosol] => 6 ADP [cytosol] + p6S-GLI3:SUFU [ciliary base]
Catalyst: PKA catalytic subunit [ciliary base], cAMP-dependent protein kinase activity (EC 2.7.11.11)
Where:
  GLI3:SUFU = complex of SUFU, Gli3
  p6S-GLI3:SUFU = complex of SUFU, p6S-GLI3
  p6S-GLI3: with O-phospho-L-serine at 849, O-phospho-L-serine at 865, O-phospho-L-serine at 877, O-phospho-L-serine at 907, O-phospho-L-serine at 980, O-phospho-L-serine at 1006
  PKA catalytic subunit = any of PRKACA, PRKACB, PRKACG
Evidence (PubMed): 16371461, 16611981, 16705181, 17283082, 20154143
Follows, from another pathway: The intraflagellar transport A (IFT-A) complex is required for the transit of GLI:SUFU complexes to the ciliary base (in Hedgehog 'off' state); cAMP dissociates PKA, promoting GLI processing (in Hedgehog 'off' state)
Leads to: step 2

Step 2: CK1 phosphorylates p-GLI3
Phosphorylation by PKA primes GLI3 for subsequent phosphorylation by CK1 at four or more sites. These serial phosphorylations are required for the recruitment of beta-TrCP and subsequent ubiquitination and processing of GLI3 (Tempe et al, 2006; Wang and Li, 2006; Wen et al, 2010; Schrader et al, 2011)
Reaction: 4 ATP [cytosol] + p6S-GLI3:SUFU [ciliary base] => 4 ADP [cytosol] + p10S-GLI3:SUFU [ciliary base]
Catalyst: CSNK1A1 [cytosol], protein serine/threonine kinase activity (EC 2.7.11.-)
Where:
  p10S-GLI3:SUFU = complex of SUFU, p10S-GLI3
  p10S-GLI3: with O-phospho-L-serine at 849, O-phospho-L-serine at 865, O-phospho-L-serine at 877, O-phospho-L-serine at 907, O-phospho-L-serine at 980, O-phospho-L-serine at 1006, 4 x O-phospho-L-serine
Evidence (PubMed): 16371461, 16705181, 21921029, 20154143
Leads to: step 3

Step 3: GSK3 phosphorylates p-GLI3
GSK3-mediated phosphorylation of GLI3 is primed by earlier phosphorylations by PKA and CK1 and is required for the subsequent recruitment of beta-TrCP (Tempe et al, 2006; Wang and Li, 2006).
Reaction: 3 ATP [cytosol] + p10S-GLI3:SUFU [ciliary base] => 3 ADP [cytosol] + p13S-GLI3:SUFU [ciliary base]
Catalyst: GSK3B [cytosol], protein serine/threonine kinase activity (EC 2.7.11.-)
Where:
  p13S-GLI3:SUFU = complex of p13S-GLI3, SUFU
  p13S-GLI3: with O-phospho-L-serine at 849, O-phospho-L-serine at 865, O-phospho-L-serine at 877, O-phospho-L-serine at 907, O-phospho-L-serine at 980, O-phospho-L-serine at 1006, 7 x O-phospho-L-serine
Evidence (PubMed): 16371461, 16705181
Leads to: step 4

Step 4: SCF(beta-TrCP) ubiquitinates p-GLI3
Hyperphosphorylated GLI3 binds directly with beta-TrCP though at least three independent domains and is polyubiquitinated at lysines 773, 778, 784 and 800 (Tempe et al, 2006). After ubiquitination, GLI3 is processed to the truncated repressor form by the proteasome (Tempe et al, 2006; Wang and Li, 2006)
Reaction: p13S-GLI3:SUFU [ciliary base] + ubiquitin [cytosol] => 4xub-p13S-Gli3:SUFU [ciliary base]
Catalyst: BTRC:CUL1:RBX1:SKP1 [cytosol], ubiquitin-protein transferase activity (EC 6.3.2.19)
Where:
  ubiquitin = any of RPS27A(1-76), UBA52(1-76), UBB(1-76), UBB(77-152), UBB(153-228), UBC(1-76), UBC(77-152), UBC(153-228), UBC(229-304), UBC(305-380), UBC(381-456), UBC(457-532), UBC(533-608), UBC(609-684)
  4xub-p13S-Gli3:SUFU = complex of ub-p13S-GLI3, SUFU
  ub-p13S-GLI3: with O-phospho-L-serine at 849, O-phospho-L-serine at 865, O-phospho-L-serine at 877, O-phospho-L-serine at 907, O-phospho-L-serine at 980, O-phospho-L-serine at 1006, 7 x O-phospho-L-serine, ubiquitinylated lysine at 773, ubiquitinylated lysine at 779, ubiquitinylated lysine at 784, ubiquitinylated lysine at 800
  BTRC:CUL1:RBX1:SKP1 = complex of RBX1, BTRC, Skp1, Cul1
Evidence (PubMed): 16371461, 16705181
Leads to: step 5

Step 5: GLI3 is partially degraded by the proteasome to yield the GLI3 repressor
After phosphorylation and ubiquitination, GLI3 is processed by the proteasome to an 83-kDa repressor form that lacks the C-terminal activation domain (Wang et al, 2000; Tempe et al, 2006; Wang and Li, 2006). Partial processing appears to rely on at least three features of the GLI3 protein: the folded N-terminal zinc finger domain, an adjacent simple linker sequence, and the degron in the C-terminus that contains the phosphorylation and ubiquitination target residues (Pan and Wang, 2007; Schrader et al, 2011). The C-terminal end of the processed repressor form is not precisely defined.
Reaction: 4xub-p13S-Gli3:SUFU [ciliary base] => GLI3(1-?) [cytosol] + SUFU [cytosol]
Catalyst: 26S proteasome [cytosol], endopeptidase activity
Where:
  26S proteasome = complex of 20S CP, 19S regulatory particle
  20S CP = complex of 2 20S CP inner ring, 2 20S CP outer ring
  20S CP inner ring = complex of PSMB3, PSMB7, PSMB5, PSMB6, PSMB4, PSMB2, PSMB1
  20S CP outer ring = complex of PSMA6, PSMA3, PSMA7, PSMA1, PSMA5, PSMA2, PSMA4
  19S regulatory particle = complex of 19S RP lid, 19S RP base
  19S RP lid = complex of PSMD8, LP2
  LP2 = complex of 19S RP Lid Module 1, 19S RP LP3
  19S RP Lid Module 1 = complex of PSMD11, RPN8:RPN5:RPN9:RPN11
  RPN8:RPN5:RPN9:RPN11 = complex of PSMD14, PSMD7, PSMD12, PSMD13
  19S RP LP3 = complex of PSMD6, PSMD3, SEM1
  19S RP base = complex of ADRM1, PSMD1, RPT5:RPT4, PSMC2:PSMC1:PSMD2, RPT3:RPT6
  RPT5:RPT4 = complex of PSMC6, PSMC3
  PSMC2:PSMC1:PSMD2 = complex of RPT1:RPT2, PSMD2
  RPT1:RPT2 = complex of PSMC1, PSMC2
  RPT3:RPT6 = complex of PSMC5, PSMC4
Evidence (PubMed): 16371461, 16705181, 10693759, 17283082, 21921029
Leads on, in another pathway, to: GLI3R translocates to the nucleus (in Hedgehog 'off' state)

Genes (47): ADRM1, BTRC, CSNK1A1, CUL1, GLI3, GSK3B, PRKACA, PRKACB, PRKACG, PSMA1, PSMA2, PSMA3, PSMA4, PSMA5, PSMA6, PSMA7, PSMB1, PSMB2, PSMB3, PSMB4, PSMB5, PSMB6, PSMB7, PSMC1, PSMC2, PSMC3, PSMC4, PSMC5, PSMC6, PSMD1, PSMD11, PSMD12, PSMD13, PSMD14, PSMD2, PSMD3, PSMD6, PSMD7, PSMD8, RBX1, RPS27A, SEM1, SKP1, SUFU, UBA52, UBB, UBC